'de novo' GMP biosynthetic process (Mouse)
GO-CAM causal activity model. Organism: Mus musculus.
Sourced from:gomodel: R-HSA-73817
Gene products: Adsl, Atic, Gart, Gmps, Impdh1, Impdh2, Paics, Pfas, Ppat

Steps, upstream to downstream:
1. amidophosphoribosyltransferase activity, enabled by Ppat [direct assay: PMID 6327016]
   part of: GMP biosynthetic process [PMID 6327016]
   provides input for step 2 (Gart phosphoribosylamine-glycine ligase activity) [direct assay: PMID 6327016, PMID 8299947]
2. phosphoribosylamine-glycine ligase activity, enabled by Gart [direct assay: PMID 8299947]
   occurs in: cytosol [PMID 8299947]
   part of: GMP biosynthetic process [PMID 8299947]
   provides input for step 3 (Gart phosphoribosylglycinamide formyltransferase activity) [direct assay, sequence orthology: PMID 2183217, PMID 8299947]
3. phosphoribosylglycinamide formyltransferase activity, enabled by Gart [sequence orthology: PMID 2183217]
   occurs in: cytosol [PMID 8299947]
   part of: GMP biosynthetic process [PMID 2183217]
   provides input for step 4 (Pfas phosphoribosylformylglycinamidine synthase activity) [sequence orthology: PMID 2183217, PMID 27590927]
4. phosphoribosylformylglycinamidine synthase activity, enabled by Pfas [sequence orthology: PMID 27590927]
   part of: GMP biosynthetic process [PMID 27590927]
   provides input for step 5 (Gart phosphoribosylformylglycinamidine cyclo-ligase activity) [sequence orthology: PMID 2183217, PMID 27590927]
5. phosphoribosylformylglycinamidine cyclo-ligase activity, enabled by Gart [sequence orthology: PMID 2183217]
   occurs in: cytosol [PMID 2183217]
   part of: GMP biosynthetic process [PMID 2183217]
   provides input for step 6 (Paics phosphoribosylaminoimidazole carboxylase activity) [sequence orthology: PMID 2183217, PMID 27590927]
6. phosphoribosylaminoimidazole carboxylase activity, enabled by Paics [sequence orthology: PMID 27590927]
   part of: GMP biosynthetic process [PMID 27590927]
   provides input for step 7 (Paics phosphoribosylaminoimidazolesuccinocarboxamide synthase activity) [sequence orthology: PMID 27590927]
7. phosphoribosylaminoimidazolesuccinocarboxamide synthase activity, enabled by Paics [sequence orthology: PMID 27590927]
   part of: GMP biosynthetic process [PMID 27590927]
   provides input for step 8 (Adsl (S)-2-(5-amino-1-(5-phospho-D-ribosyl)imidazole-4-carboxamido) succinate lyase (fumarate-forming) activity) [mutant phenotype, sequence orthology: PMID 27590927, PMID 6480832]
8. (S)-2-(5-amino-1-(5-phospho-D-ribosyl)imidazole-4-carboxamido) succinate lyase (fumarate-forming) activity, enabled by Adsl [mutant phenotype: PMID 6480832]
   part of: GMP biosynthetic process [PMID 6480832]
   provides input for step 9 (Atic phosphoribosylaminoimidazolecarboxamide formyltransferase activity) [mutant phenotype, sequence orthology: PMID 26144885, PMID 27590927, PMID 6480832]
9. phosphoribosylaminoimidazolecarboxamide formyltransferase activity, enabled by Atic [mutant phenotype: PMID 26144885]
   part of: GMP biosynthetic process [PMID 26144885]
   provides input for step 10 (Atic IMP cyclohydrolase activity) [mutant phenotype, sequence orthology: PMID 26144885, PMID 26588576]
10. IMP cyclohydrolase activity, enabled by Atic [sequence orthology: PMID 26588576]
   part of: GMP biosynthetic process [PMID 26588576]
   provides input for step 12 (Impdh1 IMP dehydrogenase activity) [direct assay, sequence orthology: PMID 26588576, PMID 31838626]; step 11 (Impdh2 IMP dehydrogenase activity) [direct assay, sequence orthology: PMID 12944494, PMID 26588576]
11. IMP dehydrogenase activity, enabled by Impdh2 [direct assay: PMID 12944494, PMID 1671845]
   part of: GMP biosynthetic process [PMID 12944494, PMID 1671845]
   provides input for step 13 (Gmps GMP synthase (glutamine-hydrolyzing) activity) [direct assay: PMID 12944494, PMID 1671845, PMID 240826]
12. IMP dehydrogenase activity, enabled by Impdh1 [direct assay: PMID 31838626]
   part of: GMP biosynthetic process [PMID 12944494]
   provides input for step 13 (Gmps GMP synthase (glutamine-hydrolyzing) activity) [direct assay: PMID 240826, PMID 31838626]
13. GMP synthase (glutamine-hydrolyzing) activity, enabled by Gmps [direct assay: PMID 240826]
   part of: GMP biosynthetic process [PMID 240826]